MNXR167117: fumitremorgin C monooxygenase

Reaction: 2 reduced [NADPH--hemoprotein reductase] (MNXM1090405) + fumitremorgin C (MNXM1100354) + 2 O2 (MNXM735438) = 2 oxidized [NADPH--hemoprotein reductase] (MNXM1090406) + 12alpha,13alpha-dihydroxyfumitremorgin C (MNXM1100355) + 2 H2O (WATER)
Not balanced or not checked.
EC numbers: 1.14.14.119 (fumitremorgin C monooxygenase)

The same reaction in each source database:
- Rhea 35967: fumitremorgin C + 2 reduced [NADPH--hemoprotein reductase] + 2 O2 = 12alpha,13alpha-dihydroxyfumitremorgin C + 2 oxidized [NADPH--hemoprotein reductase] + 2 H2O + 2 H(+)
